Category: Lymph node metastatic (LNMM) stages
Organism: Homo sapiens
Source: UniProt tissue, tissue

Members (2):
- AKT1, TNK2